Organism: Listeria monocytogenes 10403S
Source: CollecTF

Repressed targets (1):
- LMRG_01103: site GATAATGATGATAATTTAG at NC_017544.1:1987747-1987765, DNAse footprinting, EMSA, Northern blot, PMID 17379719

Regulon: Fur regulon
Regulator gene: Q8Y5U9
